Complex: Mitochondrial 2-oxoisovalerate dehydrogenase complex
Organism: Drosophila melanogaster
Complex Portal accession: CPX-26685

Catalyzes the conversion of alpha-keto acids derived from the branched-chain amino acids leucine, isoleucine and valine. to acyl-CoA and CO2, a step in the catabolism of branched chain amino acids.

Properties: The complex is organized around a 24-meric cubic core of the dihydrolipoyl transacylase (E2) with multiple (~6-12) copies of the branched-chain alpha-ketoacid dehydrogenase (E1), ~6 copies of the dimeric E3. The E1 component is a thiamine diphosphate-dependent enzyme consisting of two alpha subunits and two beta subunits. This multienzyme complex functions in the mitochondrial matrix to catalyze the oxidative decarboxylation of branched-chain alpha-ketoacids derived from the branched-chain amino acids leucine, isoleucine and valine.

Gene Ontology: mitochondrial matrix (GO:0005759); branched-chain 2-oxo acid dehydrogenase activity (GO:0003863); branched-chain amino acid catabolic process (GO:0009083); branched-chain alpha-ketoacid dehydrogenase complex (GO:0160157)

Components:
1. FAD(3-) (CHEBI:57692)
2. thiamine(1+) diphosphate(3-) (CHEBI:58937)
3. (R)-lipoate (CHEBI:83088)
4. BckdhB (UniProt Q7PLE6)
5. BckdhA (UniProt Q9VHB8)
6. CG7430 (UniProt Q9VVL7)
7. Dbct (UniProt Q9VXY3)

EC: 1.8.1.4, 1.2.4.4
Rhea reactions: RHEA:15045, RHEA:13457
Evidence: biological system reconstruction evidence based on inference from background scientific knowledge used in manual assertion (ECO:0005547)
References: PMID 38741935